Early steps of tetrahydrofolate and tetrahydromethanopterin pathways in Bacteria and Archaea
Comparative Genomics Guided Discovery of Two Missing Archaeal Enzyme Families Involved in the Biosynthesis of the Pterin Moiety of Tetrahydromethanopterin and Tetrahydrofolate. Valérie de Crécy-Lagard, et al. ACS Chem Biol. 2012 Nov 16;7(11):1807-1816. PMC3500442, F1

Early steps of tetrahydrofolate and tetrahydromethanopterin pathways in Bacteria and Archaea. Most bacteria use the FolE (or FolE2)/FolB/FolK route (in blue) to 6-HMDP even if some use the bacterial PTPS-III shunt (in green). Several routes to the common 6-HMDP intermediate in tetrahydrofolate and tetrahydromethanopterin are found in Archaea. A common pathway is the FolE2/MptD/MptE route (in red) such as in H. volcanii paralleling the bacterial pathway. However, some methanogens such as M. jannaschii use the MptA/MptB/MptD/MptE route, whereas P. furiosus uses the archaeal PTPS-III shunt. Phosphatases still to be identified are noted by a question mark (?). FolE/FolE2, GTP cyclohydrolase IA/IB (GCYH-IA/B); FolB, 7,8-dihydroneopterin aldolase (DHNA); FolK, 7,8-dihydro-6-hydroxymethylpterin diphosphokinase (6-HMDPK); MptA, archaeal GTP cyclohydrolase I (Fe(II)-dependent enzyme); MptB, Fe(II) dependent-cyclic phosphodiesterase; MptD, archaeal specific DHNA; MptE, archaeal specific 6-HMDPK; PTPS-III/PTPS-V/PTPS-VI, pyruvoyltetrahydropterin synthase paralogs involved in 6-HMDP synthesis.
